Organism: Homo sapiens
Source: CORUM
Purification: tandem affinity purification
Reference: PMID 14743216

Subunits (6):
- HSP90AB1 (heat shock protein 90 alpha family class B member 1): Heat shock protein HSP 90-beta
- FKBP5 (FKBP prolyl isomerase 5): Peptidyl-prolyl cis-trans isomerase FKBP5
- CDC37 (cell division cycle 37, HSP90 cochaperone): Hsp90 co-chaperone Cdc37
- HSP90AA1 (heat shock protein 90 alpha family class A member 1): Heat shock protein HSP 90-alpha
- IKBKE (inhibitor of nuclear factor kappa B kinase subunit epsilon): Inhibitor of nuclear factor kappa-B kinase subunit epsilon
- KTN1 (kinectin 1): Kinectin

Complex: TNF-alpha/NF-kappa B signaling complex 8
Functions: cytokine activity; canonical NF-kappaB signal transduction
